mevalonate degradation

Organisms with evidence: Pseudomonas sp. 'mevalonii', Delftia acidovorans SPH-1, Homo sapiens, Pseudomonas aeruginosa PAO1
Source: MetaCyc

Steps:
1. (R)-mevalonate + 2 NAD+ + coenzyme A <=> (S)-3-hydroxy-3-methylglutaryl-CoA + 2 NADH + 2 H+ (EC 1.1.1.88; HYDROXYMETHYLGLUTARYL-COA-REDUCTASE-RXN)
   enzyme: hydroxymethylglutaryl-CoA reductase [Pseudomonas mevalonii], encoded by mvaA (P13702); inhibited by acetoacetate (competitive)
   enzyme: hydroxymethylglutaryl-CoA reductase [Delftia acidovorans], encoded by Daci_0287 (A9BQX8)
2. (S)-3-hydroxy-3-methylglutaryl-CoA => acetoacetate + acetyl-CoA (EC 4.1.3.4; HYDROXYMETHYLGLUTARYL-COA-LYASE-RXN)
   enzyme: hydroxymethylglutaryl-CoA lyase [Pseudomonas mevalonii], encoded by mvaB (P13703); cofactors: Mg2+, Cu2+, Mn2+; inhibited by o-phenanthroline; located in cytosol
   enzyme: hydroxymethylglutaryl-CoA lyase [Homo sapiens], encoded by HMGCL (P35914); located in mitochondrial lumen
   enzyme: hydroxymethylglutaryl-CoA lyase [Pseudomonas aeruginosa], encoded by liuE (PA2011)

Genes (5): mvaA, Daci_0287, mvaB, HMGCL, liuE

Identifier: PWY-5074
Pathway class: Carboxylic Acid Degradation
Linked pathways: acetyl-CoA -> TCA cycle
Expected taxonomic range: Bacteria
